# extracellular (part 2 of 2)
Organism: Homo sapiens
Source: GO Intercell, mainclass

Members (4295):
INS, INS-IGF2, INSL3, INSL4, INSL5, INSL6, INSR, INTS11, IQCB1, IQCG, IQGAP1, IQGAP2, IRAK4, IRF2BPL, IRF6, IRX2-DT, ISG15, ISLR, ISM1, ISM2, IST1, ITCH, ITFG1, ITGA1, ITGA2B, ITGA3, ITGA4, ITGAL, ITGAM, ITGAV, ITGB1, ITGB2, ITGB3, ITGB4, ITGB5, ITGB7, ITGB8, ITGBL1, ITIH1, ITIH2, ITIH3, ITIH4, ITIH5, ITIH6, ITLN1, ITLN2, ITM2B, ITM2C, ITSN2, IVL
IZUMO1R, IZUMO4, JADE2, JAG1, JAM3, JCHAIN, JHY, JUP, KALRN, KARS1, KAT2A, KATNIP, KAZALD1, KCMF1, KCNG2, KCNJ5-AS1, KCP, KDM4D, KDR, KDSR, KERA, KHK, KIF12, KIF27, KIF3A, KIF3B, KIFC3, KIR3DX1, KIRREL3, KISS1, KIT, KITLG, KL, KLHL17, KLHL34, KLK1, KLK10, KLK11, KLK12, KLK13, KLK14, KLK15, KLK2, KLK3, KLK4, KLK5, KLK6, KLK7, KLK8, KLK9
KLKB1, KMO, KNG1, KPNB1, KPRP, KRIT1, KRT1, KRT10, KRT12, KRT13, KRT14, KRT15, KRT16, KRT18, KRT19, KRT2, KRT24, KRT25, KRT26, KRT27, KRT28, KRT3, KRT31, KRT32, KRT33A, KRT33B, KRT34, KRT35, KRT36, KRT37, KRT38, KRT5, KRT6A, KRT6B, KRT6C, KRT7, KRT71, KRT72, KRT73, KRT74, KRT75, KRT76, KRT77, KRT78, KRT79, KRT8, KRT81, KRT83, KRT84, KRT85
KRT86, KRT87P, KRT9, KRTDAP, LACRT, LAD1, LAG3, LAIR2, LALBA, LAMA1, LAMA2, LAMA3, LAMA4, LAMA5, LAMB1, LAMB2, LAMB3, LAMB4, LAMC1, LAMC2, LAMC3, LAMP1, LAMP2, LAMTOR1, LAMTOR3, LAP3, LAS2, LAT2, LBP, LCAT, LCK, LCN1, LCN10, LCN12, LCN15, LCN1P1, LCN2, LCN6, LCN8, LCN9, LCP1, LDHA, LDHAL6A, LDHB, LDHC, LDLR, LEAP2, LECT2, LEFTY1, LEFTY2
LEG1, LEP, LEPR, LFNG, LGALS1, LGALS3, LGALS3BP, LGALS4, LGALS7B, LGALS8, LGALS9, LGI1, LGI2, LGI3, LGI4, LGMN, LHB, LIF, LIFR, LILRA2, LILRA3, LILRA5, LILRB1, LILRB2, LILRB4, LIME1, LIN7A, LINC00305, LINC03122, LIPC, LIPF, LIPG, LIPH, LIPI, LIPK, LIPM, LIPN, LLCFC1, LMAN1, LMAN2, LNPEP, LOX, LOXL1, LOXL2, LOXL3, LOXL4, LPA, LPAL2, LPL, LPO
LRCOL1, LRG1, LRIG3, LRIT1, LRP2, LRP6, LRP8, LRPAP1, LRRC15, LRRC17, LRRC26, LRRC4C, LRRC57, LRRC7, LRRK2, LRRN4, LRRTM2, LSAMP, LSP1, LSR, LTA, LTA4H, LTB, LTBP1, LTBP2, LTBP3, LTBP4, LTF, LUM, LUZP1, LUZP2, LVRN, LXN, LY6D, LY6E, LY6G5B, LY6G5C, LY6G6C, LY6G6D, LY6H, LY6K, LY75, LY86, LY96, LYG1, LYG2, LYN, LYPD1, LYPD2, LYPD3
LYPD4, LYPD5, LYPD6, LYPD6B, LYPD8, LYPLA1, LYPLA2, LYVE1, LYZ, LYZL1, LYZL2, LYZL4, LYZL6, MACROH2A1, MACROH2A2, MAGED2, MAL2, MAMDC2, MAN1A1, MAN1A2, MAN1B1, MAN1C1, MAN2A1, MAN2B1, MAN2B2, MANF, MAP2K2, MAPK1, MAPK14, MAPK15, MAPKAPK2, MAPT, MARCKS, MARCKSL1, MARK3, MARS1, MASP1, MASP2, MAT2B, MATN1, MATN2, MATN3, MATN4, MB, MBD5, MBL2, MBLAC2, MCAM, MCF2L, MDFIC
MDGA1, MDGA2, MDH1, MDH2, MDK, MDS2, MECP2, MEGF6, MEGF8, MELTF, MENT, MEP1A, MEP1B, MEPE, MERTK, MEST, MET, METRN, METRNL, METTL24, MFAP2, MFAP3, MFAP4, MFAP5, MFGE8, MFNG, MGAM, MGAT1, MGAT4A, MGAT5, MGP, MGRN1, MIA, MICA, MICB, MID2, MIF, MINK1, MINPP1, MITD1, MLLT3, MLN, MLPH, MME, MMEL1, MMP1, MMP10, MMP11, MMP12, MMP13
MMP14, MMP15, MMP16, MMP17, MMP19, MMP2, MMP20, MMP21, MMP23B, MMP24, MMP25, MMP26, MMP28, MMP3, MMP7, MMP8, MMP9, MMRN1, MMRN2, MMTAG2, MNDA, MOB1A, MOB1B, MOGS, MON2, MOV10, MOXD1, MOXD2P, MPEG1, MPI, MPO, MPST, MR1, MRGPRD, MROH7, MRPL18, MS4A1, MSLN, MSMB, MSMP, MSN, MSR1, MSRA, MST1, MST1L, MSTN, MT-RNR1, MT-RNR2, MT3, MTAP
MTCL1, MTCL2, MTCL3, MTHFD1, MTHFD2, MTMR11, MTMR2, MTMR4, MTNAP1, MTRNR2L1, MTRNR2L10, MTRNR2L11, MTRNR2L12, MTRNR2L13, MTRNR2L2, MTRNR2L3, MTRNR2L4, MTRNR2L5, MTRNR2L6, MTRNR2L7, MTRNR2L8, MTRNR2L9, MTUS1, MUC1, MUC13, MUC15, MUC16, MUC17, MUC19, MUC2, MUC20, MUC3A, MUC4, MUC5AC, MUC5B, MUC6, MUC7, MUCL1, MUSTN1, MVB12A, MVB12B, MVP, MXRA5, MXRA8, MYDGF, MYH10, MYH11, MYH13, MYH14, MYH3
MYH9, MYL12A, MYL12B, MYL6, MYL6B, MYO15A, MYO1B, MYO1C, MYO1D, MYO1E, MYO1G, MYO5A, MYO5B, MYO5C, MYO6, MYOC, MYOF, MZB1, N4BP2L2, NAA16, NAA50, NAAA, NAGA, NAGK, NAGLU, NAMPT, NANS, NAPA, NAPB, NAPEPLD, NAPG, NAPRT, NAPSA, NARS1, NAXE, NBL1, NCAM1, NCAN, NCCRP1, NCKAP1, NCKAP1L, NCL, NCOA3, NCOA5, NCSTN, NDFIP1, NDNF, NDP, NDRG1, NDRG2
NDRG3, NDUFAF7, NEB, NEBL, NECTIN1, NECTIN2, NECTIN4, NEDD4, NEDD4L, NEDD8, NEGR1, NEK10, NELL1, NELL2, NENF, NETO1, NEU1, NFKB1, NGF, NGFR, NGRN, NHERF1, NHERF2, NHLRC2, NHLRC3, NIBAN1, NIBAN2, NICOL1, NID1, NID2, NINJ1, NIPBL, NIT2, NKX6-1, NLGN1, NLN, NLRP3, NMB, NME1, NME2, NME2P1, NME5, NME7, NMI, NMS, NMU, NODAL, NOG, NOTCH1, NOTCH2
NOTCH2NLA, NOTCH2NLB, NOTCH2NLC, NOTCH3, NOTCH4, NOTUM, NOX3, NPB, NPC1, NPC2, NPEPPS, NPEPPSL1, NPFF, NPHP3, NPHS1, NPHS2, NPIPB15, NPIPB7, NPNT, NPPA, NPPB, NPPC, NPR3, NPS, NPTX1, NPTX2, NPVF, NPW, NPY, NQO2, NRAS, NRCAM, NRF1, NRG1, NRG2, NRG3, NRG4, NRN1, NRN1L, NRP1, NRP2, NRROS, NRTN, NSUN2, NT5C, NT5E, NTF3, NTF4, NTM, NTN1
NTN3, NTN4, NTN5, NTNG1, NTNG2, NTS, NUCB1, NUCB2, NUDT5, NUDT9, NUMA1, NUTF2, NXPE1, NXPE3, NXPE4, NXPH1, NXPH2, NXPH3, NXPH4, NYX, OAS1, OAS3, OAZ3, OBP2A, OBP2B, OC90, ODAD3, ODAD4, ODAM, ODAPH, OFD1, OGN, OIT3, OLA1, OLFM1, OLFM2, OLFM3, OLFM4, OLFML1, OLFML2A, OLFML2B, OLFML3, OLR1, OMD, OOSP1, OOSP2, OOSP3, OOSP4A, OOSP4B, OPCML
OPRPN, OPTC, OR11L1, ORM1, ORM2, OSBPL1A, OSCAR, OSM, OSTF1, OSTN, OTOA, OTOG, OTOGL, OTOL1, OTOR, OTOS, OTUB1, OVCH1, OVCH2, OVGP1, OVOS1, OXSR1, OXT, P2RX4, P3H1, P4HB, PA2G4, PABPC1, PABPC1L, PABPC1L2A, PABPC3, PACSIN2, PACSIN3, PADI2, PAEP, PAFAH1B1, PAFAH1B2, PAICS, PALS1, PALS2, PAM, PAMR1, PAPLN, PAPPA, PAPPA2, PARD6B, PARK7, PARP4, PATE1, PATE2
PATE3, PATE4, PATJ, PBLD, PCBD1, PCBP1, PCBP2, PCBP3, PCDH12, PCDH15, PCDHA1, PCDHA10, PCDHA6, PCDHGB5, PCK1, PCLO, PCMT1, PCNA, PCOLCE, PCOLCE2, PCSK1, PCSK1N, PCSK2, PCSK5, PCSK6, PCSK9, PCYOX1, PCYOX1L, PDAP1, PDCD10, PDCD1LG2, PDCD2, PDCD5, PDCD6, PDCD6IP, PDE4C, PDE8A, PDGFA, PDGFB, PDGFC, PDGFD, PDGFRL, PDIA3, PDIA4, PDIA6, PDXK, PDYN, PDZD11, PDZD2, PDZD7
PDZK1, PDZK1IP1, PEBP1, PEBP4, PECAM1, PEF1, PEG10, PENK, PEPD, PEX1, PF4, PF4V1, PFAS, PFKL, PFKP, PFN1, PFN2, PGA3, PGA4, PGA5, PGAM1, PGAM2, PGAM4, PGAP6, PGC, PGD, PGF, PGK1, PGK2, PGLS, PGLYRP1, PGLYRP2, PGLYRP3, PGLYRP4, PGM1, PGM2, PGRMC1, PGRMC2, PHB1, PHGDH, PHOSPHO1, PHPT1, PI15, PI16, PI3, PI4KA, PIBF1, PIGR, PIK3C2A, PIK3IP1
PILRA, PINLYP, PIP, PIP4K2C, PITPNA, PKD1, PKD1L1-AS1, PKD1L3, PKD2, PKDCC, PKHD1, PKHD1L1, PKLR, PKM, PLA1A, PLA2G10, PLA2G12A, PLA2G12B, PLA2G15, PLA2G1B, PLA2G2A, PLA2G2C, PLA2G2D, PLA2G2E, PLA2G2F, PLA2G3, PLA2G4B, PLA2G5, PLA2G6, PLA2G7, PLA2R1, PLAA, PLAC1, PLAC8, PLAC9, PLAT, PLAU, PLAUR, PLBD1, PLBD2, PLCB1, PLCD1, PLCG2, PLD3, PLEC, PLEK, PLEKHA1, PLEKHA7, PLEKHH3, PLEKHO2
PLET1, PLG, PLGLA, PLGLB1, PLIN2, PLOD1, PLOD2, PLOD3, PLPP1, PLS1, PLSCR1, PLTP, PLVAP, PLXDC1, PLXNA1, PLXNB1, PLXNB2, PM20D1, PMCH, PMCHL1, PMEL, PMP2, PMPCA, PMVK, PNLIP, PNLIPRP1, PNLIPRP2, PNLIPRP3, PNOC, PNP, PODN, PODNL1, PODXL, POLGARF, POMC, PON1, PON2, PON3, POP1, POSTN, POTEE, POTEF, POTEI, POTEJ, POTEKP, PPA1, PPBP, PPFIA2, PPFIA3, PPFIBP2
PPIA, PPIAL4A, PPIB, PPIC, PPIE, PPL, PPM1L, PPP1CA, PPP1CB, PPP1R7, PPP2CA, PPP2R1A, PPP2R1B, PPT1, PPT2, PPY, PRADC1, PRAP1, PRB1, PRB2, PRB3, PRB4, PRCD, PRCP, PRDX1, PRDX2, PRDX4, PRDX5, PRDX6, PRELP, PREP, PRF1, PRG2, PRG3, PRG4, PRH2, PRKACA, PRKACB, PRKAG2, PRKAG3, PRKAR2A, PRKAR2B, PRKCA, PRKCB, PRKCD, PRKCH, PRKCI, PRKCZ, PRKRIP1, PRL
PRLH, PRLR, PRND, PRNP, PRNT, PROC, PROCR, PROK1, PROK2, PROM1, PROM2, PROS1, PROZ, PRPH, PRR27, PRR4, PRRC2A, PRRG1, PRRG2, PRRG3, PRRG4, PRSS1, PRSS12, PRSS2, PRSS21, PRSS22, PRSS23, PRSS27, PRSS29P, PRSS3, PRSS33, PRSS35, PRSS36, PRSS37, PRSS38, PRSS3P2, PRSS41, PRSS42P, PRSS45P, PRSS47P, PRSS48, PRSS51, PRSS53, PRSS54, PRSS56, PRSS57, PRSS58, PRSS8, PRTG, PRTN3
PRXL2A, PRXL2B, PSAP, PSAPL1, PSAT1, PSCA, PSG1, PSG11, PSG2, PSG3, PSG4, PSG5, PSG6, PSG7, PSG8, PSG9, PSMA1, PSMA2, PSMA3, PSMA4, PSMA5, PSMA6, PSMA7, PSMA8, PSMB1, PSMB2, PSMB3, PSMB4, PSMB5, PSMB6, PSMB7, PSMB8, PSMB9, PSMC2, PSMC3, PSMC5, PSMC6, PSMD1, PSMD11, PSMD12, PSMD13, PSMD14, PSMD2, PSMD3, PSMD6, PSMD7, PSME1, PSME2, PSORS1C2, PSPN
PTBP1, PTEN, PTER, PTGDS, PTGES2, PTGFR, PTGR1, PTGS1, PTH, PTH2, PTHLH, PTN, PTPA, PTPN13, PTPN23, PTPN6, PTPRA, PTPRC, PTPRD, PTPRF, PTPRG, PTPRJ, PTPRO, PTPRR, PTPRS, PTPRZ1, PTTG1IP, PTX3, PTX4, PVR, PWWP3B, PXDN, PXDNL, PYCARD, PYGB, PYGL, PYGM, PYY, PYY2, PYY3, PZP, Q6UXQ8, Q6UXR6, Q6UXU0, Q6UXV3, Q6UY13, Q6ZRU5, Q6ZS49, Q71RG6, Q9P1C3
Q9UF83, QDPR, QPCT, QPRT, QRFP, QSOX1, QSOX2, R3HDML, RAB10, RAB11A, RAB11B, RAB11FIP4, RAB13, RAB14, RAB15, RAB17, RAB19, RAB1A, RAB1B, RAB21, RAB22A, RAB25, RAB27A, RAB27B, RAB29, RAB2A, RAB2B, RAB34, RAB35, RAB3A, RAB3B, RAB3D, RAB3GAP1, RAB43, RAB4A, RAB5A, RAB5B, RAB5C, RAB6A, RAB7A, RAB8A, RAB8B, RAB9A, RAC1, RAC2, RAC3, RACGAP1, RACK1, RAET1E, RAET1G
RAET1L, RALA, RALB, RALGAPA2, RAN, RAP1A, RAP1B, RAP1GDS1, RAP2B, RAP2C, RAPGEF3, RARRES1, RARRES2, RARS1, RASAL3, RASSF9, RBAKDN, RBBP8NL, RBL2, RBMX, RBP3, RBP4, RBP5, RBSN, RDX, RECK, REG1A, REG1B, REG3A, REG3G, REG4, RELN, REN, RENBP, RETN, RETNLB, REXO5, RFC1, RFNG, RFTN1, RFX3, RHCG, RHEB, RHOA, RHOB, RHOBTB3, RHOC, RHOF, RHOG, RHOJ
RHOQ, RIDA, RIMS2, RIPOR1, RLN1, RLN2, RLN3, RNASE1, RNASE10, RNASE11, RNASE12, RNASE13, RNASE2, RNASE3, RNASE4, RNASE6, RNASE7, RNASE8, RNASE9, RNASET2, RNF11, RNH1, RNLS, RNPEP, ROBO2, ROBO4, ROCK1, ROPN1L, RP2, RPE, RPL10A, RPL11, RPL12, RPL14, RPL22, RPL23, RPL23A, RPL24, RPL26, RPL26L1, RPL27, RPL28, RPL3, RPL30, RPL31, RPL34, RPL35A, RPL37A, RPL39, RPL4
RPL5, RPLP0, RPLP2, RPS11, RPS13, RPS14, RPS15A, RPS16, RPS18, RPS19, RPS2, RPS20, RPS25, RPS26, RPS27A, RPS28, RPS29, RPS3, RPS3A, RPS4X, RPS5, RPS8, RPS9, RPSA, RPTN, RRAS, RRAS2, RREB1, RS1, RSPH4A, RSPO1, RSPO2, RSPO3, RSPO4, RSPRY1, RSU1, RTBDN, RTN3, RTN4R, RTN4RL1, RTN4RL2, RUSC2, RUVBL1, RUVBL2, RYR1, S100A1, S100A10, S100A11, S100A12, S100A13
S100A14, S100A16, S100A4, S100A6, S100A7, S100A7L2, S100A8, S100A9, S100B, S100P, S4R3C0, SAA1, SAA2, SAA4, SAFB2, SAMD1, SAMM50, SARG, SARS1, SAT2, SBSN, SBSPON, SCAMP2, SCAMP3, SCARB1, SCARB2, SCCPDH, SCEL, SCG2, SCG3, SCG5, SCGB1A1, SCGB1C1, SCGB1C2, SCGB1D1, SCGB1D2, SCGB1D4, SCGB2A1, SCGB2A2, SCGB2B2, SCGB3A1, SCGB3A2, SCGN, SCIN, SCN10A, SCN11A, SCN1B, SCNN1A, SCNN1B, SCNN1G
SCPEP1, SCPPPQ1, SCRG1, SCRIB, SCRN2, SCT, SCUBE1, SCUBE2, SCUBE3, SDC1, SDC4, SDCBP, SDCBP2, SDF4, SEC13, SEC14L2, SEC14L3, SECTM1, SELE, SELENBP1, SELENOP, SELENOS, SELL, SELP, SEMA3A, SEMA3B, SEMA3C, SEMA3D, SEMA3E, SEMA3F, SEMA3G, SEMA4C, SEMA4D, SEMA5A, SEMG1, SEMG2, SEPTIN2, SEPTIN7, SERBP1, SERINC2, SERINC5, SERPINA1, SERPINA10, SERPINA11, SERPINA12, SERPINA13P, SERPINA2, SERPINA3, SERPINA4, SERPINA5
SERPINA6, SERPINA7, SERPINA9, SERPINB1, SERPINB10, SERPINB11, SERPINB12, SERPINB13, SERPINB2, SERPINB3, SERPINB4, SERPINB5, SERPINB6, SERPINB7, SERPINB8, SERPINB9, SERPINC1, SERPIND1, SERPINE1, SERPINE2, SERPINE3, SERPINF1, SERPINF2, SERPING1, SERPINH1, SERPINI1, SERPINI2, SFN, SFRP1, SFRP2, SFRP4, SFRP5, SFT2D2, SFTA2, SFTA3, SFTPA1, SFTPA2, SFTPB, SFTPC, SFTPD, SGSH, SH3BGRL, SH3BGRL3, SH3BP4, SHBG, SHH, SHMT1, SHMT2, SHROOM2, SI
SIAE, SIGLEC1, SIGLEC10, SIGLEC6, SIL1, SIPA1L3, SIRPA, SIRPD, SIT1, SLAMF1, SLAMF6, SLC11A2, SLC12A1, SLC12A2, SLC12A3, SLC12A9, SLC13A2, SLC13A3, SLC15A2, SLC16A1, SLC1A1, SLC1A4, SLC1A5, SLC20A2, SLC22A11, SLC22A12, SLC22A13, SLC22A2, SLC22A5, SLC22A6, SLC22A8, SLC23A1, SLC25A1, SLC25A3, SLC26A11, SLC26A2, SLC26A4, SLC26A9, SLC27A2, SLC2A1, SLC2A3, SLC2A4, SLC2A5, SLC30A3, SLC35F6, SLC36A2, SLC37A2, SLC38A1, SLC39A12, SLC39A5
SLC3A1, SLC3A2, SLC44A1, SLC44A2, SLC44A4, SLC46A3, SLC4A1, SLC4A4, SLC5A1, SLC5A10, SLC5A12, SLC5A2, SLC5A5, SLC5A8, SLC5A9, SLC6A13, SLC6A14, SLC6A19, SLC7A5, SLC9A1, SLC9A3, SLCO4C1, SLIT1, SLIT2, SLIT3, SLITRK1, SLK, SLPI, SLURP1, SLURP2, SMARCA4, SMC2, SMIM20, SMO, SMOC1, SMOC2, SMPD1, SMPD3, SMPDL3A, SMPDL3B, SMR3A, SMR3B, SMS, SMURF1, SNAP23, SNAPIN, SNCA, SNCG, SND1, SNED1
SNF8, SNORC, SNRPD2, SNX18, SNX3, SNX9, SOD1, SOD2, SOD3, SORD, SORL1, SOST, SOSTDC1, SPA17, SPACA3, SPACA4, SPACA5B, SPACA7, SPAG11A, SPAG11B, SPAG16, SPAG17, SPAG6, SPAG9, SPARC, SPARCL1, SPAST, SPATA20, SPATA31H1, SPATA6, SPEF2, SPEN, SPINK1, SPINK13, SPINK14, SPINK2, SPINK4, SPINK5, SPINK6, SPINK7, SPINK8, SPINK9, SPINT1, SPINT2, SPINT3, SPINT4, SPN, SPOCK1, SPOCK2, SPOCK3
SPON1, SPON2, SPP1, SPP2, SPPL2A, SPR, SPRN, SPRR2A, SPRR3, SPTAN1, SPTBN1, SPTBN2, SPTBN4, SPX, SQSTM1, SRC, SRGN, SRI, SRP14, SRPRA, SRPX2, SRSF7, SSBP1, SSBP3-AS1, SSC4D, SSC5D, SSH2, SSPOP, SSR4, SST, ST13, ST13P4, ST14, ST3GAL1, ST3GAL2, ST3GAL3, ST3GAL4, ST3GAL6, ST6GAL1, ST8SIA2, ST8SIA4, STAG3, STAMBP, STARD7, STATH, STAU1, STC1, STC2, STEAP4, STK10
STK11, STK11IP, STK24, STK25, STK26, STK36, STMN1, STOM, STRCP1, STRIP1, STX1A, STX2, STX3, STX4, STX7, STXBP1, STXBP2, STXBP3, STXBP4, SUB1, SUCLA2, SUCNR1, SULF1, SULF2, SULT2B1, SUPT20HL2, SUSD2, SUSD4, SVBP, SVEP1, SVIP, SYAP1, SYNE2, SYNGR2, SYPL1, SYT4, SYT7, SYTL1, TAB3, TAC1, TAC3, TAC4, TACSTD2, TAF6L, TAFA1, TAFA2, TAFA3, TAFA4, TAFA5, TAGLN2
TALDO1, TAOK1, TARS1, TAX1BP1, TAX1BP3, TBC1D10A, TBC1D15, TBC1D21, TCN1, TCN2, TCP1, TCTN1, TECTA, TECTB, TEK, TEKT3, TEKTL1, TENM1, TEX101, TEX14, TEX264, TF, TFF1, TFF2, TFF3, TFPI, TFPI2, TFRC, TG, TGFA, TGFB1, TGFB2, TGFB3, TGFBI, TGFBR2, TGFBR3, TGM1, TGM2, TGM3, TGM4, TGS1, THBD, THBS1, THBS2, THBS3, THBS4, THEM6, THNSL2, THPO, THRAP3
THSD1, THSD4, THSD7A, THY1, TIAM2, TIMD4, TIMM8B, TIMP1, TIMP2, TIMP3, TIMP4, TINAG, TINAGL1, TKFC, TKT, TLE2, TLL1, TLL2, TLN1, TLR9, TM7SF3, TM9SF2, TMBIM1, TMC4, TMC5, TMC6, TMC8, TMED9, TMEFF2, TMEM109, TMEM119, TMEM132A, TMEM25, TMEM256, TMEM38A, TMEM52B, TMEM59, TMEM63A, TMEM98, TMPRSS11A, TMPRSS11B, TMPRSS11D, TMPRSS11E, TMPRSS11F, TMPRSS13, TMPRSS2, TMPRSS4, TMPRSS6, TMSB4X, TMT1A
TMX1, TNC, TNF, TNFAIP2, TNFAIP3, TNFAIP6, TNFRSF11B, TNFRSF18, TNFRSF1A, TNFRSF1B, TNFRSF25, TNFRSF6B, TNFRSF8, TNFSF10, TNFSF11, TNFSF12, TNFSF13, TNFSF13B, TNFSF14, TNFSF15, TNFSF18, TNFSF4, TNFSF8, TNFSF9, TNIK, TNN, TNPO1, TNR, TNXA, TNXB, TOLLIP, TOM1, TOM1L1, TOM1L2, TOMM70, TOR1A, TOR1B, TOR3A, TOR4A, TPI1, TPM3, TPM4, TPO, TPP1, TPRG1L, TPSAB1, TPSB2, TPSD1, TPSG1, TPT1
TRAPPC1, TREH, TREM1, TREM2, TREML4, TRH, TRHDE, TRIM75, TRIP10, TRMT10A, TSG101, TSHB, TSKU, TSLP, TSPAN1, TSPAN3, TSPAN6, TSPAN8, TSPEAR, TSPO, TST, TTBK2, TTC38, TTLL1, TTN, TTR, TTYH3, TUB, TUBA1A, TUBA4A, TUBB, TUBB1, TUBB2A, TUBB3, TUBB4A, TUBB4B, TUBB6, TUBB8, TUBB8B, TUFM, TUFT1, TULP1, TULP2, TULP3, TUT4, TWF2, TWSG1, TXLNA, TXN, TXNDC16
TXNDC17, TXNDC5, TXNDC8, TXNRD1, TYK2, UACA, UBA1, UBA52, UBAC1, UBASH3A, UBB, UBC, UBE2D2, UBE2D3, UBE2G1, UBE2N, UBE2NL, UBE2V1, UBE2V2, UBL3, UBN2, UBXN6, UCMA, UCN, UCN2, UCN3, UEVLD, UFC1, UGDH, UGGT1, UGP2, ULBP1, ULBP2, ULBP3, UMOD, UMODL1, UNC13D, UPB1, UPK1A, UPK1B, UPK2, UPK3A, USH2A, USP14, USPL1, UTP11, UTRN, UTS2, UTS2B, UXS1
VAMP5, VAMP7, VAMP8, VANGL1, VASH1, VASH2, VASN, VASP, VAT1, VCAM1, VCAN, VCL, VCP, VDAC1, VDAC3, VEGFA, VEGFB, VEGFC, VEGFD, VGF, VIL1, VIM, VIP, VIT, VLDLR, VMO1, VNN1, VNN2, VPREB1, VPREB3, VPS13C, VPS13D, VPS25, VPS28, VPS35, VPS36, VPS37B, VPS37C, VPS37D, VPS4A, VPS4B, VPS50, VSTM1, VSTM2A, VSTM2L, VSTM4, VTA1, VTI1B, VTN, VWA1
VWA2, VWA3A, VWA5B1, VWA7, VWC2, VWC2L, VWCE, VWDE, VWF, WARS1, WAS, WASF2, WASF3, WASL, WDR1, WFDC1, WFDC10A, WFDC10B, WFDC11, WFDC12, WFDC13, WFDC2, WFDC3, WFDC5, WFDC8, WFDC9, WFIKKN1, WFIKKN2, WIF1, WIZ, WLS, WNT1, WNT10A, WNT10B, WNT11, WNT16, WNT2, WNT2B, WNT3, WNT3A, WNT4, WNT5A, WNT5B, WNT6, WNT7A, WNT7B, WNT8A, WNT8B, WNT9A, WNT9B
WWP1, WWP2, XCL1, XCL2, XDH, XPNPEP1, XPNPEP2, XRCC5, XRCC6, XYLT1, XYLT2, YARS1, YBX1, YES1, YPEL5, YWHAB, YWHAE, YWHAG, YWHAH, YWHAQ, YWHAZ, ZAN, ZBED3, ZBTB38, ZDHHC1, ZFC3H1, ZG16, ZG16B, ZMPSTE24, ZNF114, ZNF177, ZNF22-AS1, ZNF446, ZNF486, ZNF649, ZNF653, ZNHIT6, ZP1, ZP2, ZP3, ZP4, ZPBP, ZPBP2, ZPLD1, ZSWIM5